bacoside A
Mus musculus, Comparative Toxicogenomics Database, MeSH C500175

Interactions in context:
- [bacoside A co-treated with Plant Preparations] inhibits the reaction [Dichlorvos results in decreased expression of ACHE protein] (PMID 27899289)
- [bacoside A co-treated with Plant Preparations] inhibits the reaction [Dichlorvos results in decreased expression of BCHE protein] (PMID 27899289)

Effects on cell and tissue processes:
- [bacoside A co-treated with Plant Preparations] inhibits the reaction [Dichlorvos results in decreased gamma-aminobutyric acid biosynthetic process], in Kidney (PMID 27899289)
- [bacoside A co-treated with Plant Preparations] results in increased negative regulation of lipid catabolic process, in Brain (PMID 33574433)
- [bacoside A co-treated with Plant Preparations] inhibits the reaction [Dichlorvos results in increased positive regulation of lipid catabolic process], in Brain (PMID 33574433)
- [bacoside A co-treated with Plant Preparations] inhibits the reaction [Dichlorvos results in increased serotonin biosynthetic process], in Kidney (PMID 27899289)
